Thiamine diphosphate biosynthesis in Chlamydia abortus (strain DSM 27085 / S26/3) (Chlamydophila abortus)

Class: Cofactor biosynthesis

Sub-pathway: 4-methyl-5-(2-phosphoethyl)-thiazole from 5-(2-hydroxyethyl)-4-methylthiazole
Step 1 of 1: Hydroxyethylthiazole kinase, gene thiM (CAB199), UniProt Q5L6R4, EC 2.7.1.50
  5-(2-hydroxyethyl)-4-methylthiazole + ATP = 4-methyl-5-(2-phosphooxyethyl)-thiazole + ADP + H(+) [RHEA:24212]
  Cofactors: Mg(2+)
  Evidence for the pathway: by sequence model

Sub-pathway: thiamine phosphate from 4-amino-2-methyl-5-diphosphomethylpyrimidine and 4-methyl-5-(2-phosphoethyl)-thiazole
Step 1 of 1: Thiamine-phosphate synthase, gene thiE (CAB198), UniProt Q5L6R5, EC 2.5.1.3
  2-[(2R,5Z)-2-carboxy-4-methylthiazol-5(2H)-ylidene]ethyl phosphate + 4-amino-2-methyl-5-(diphosphooxymethyl)pyrimidine + 2 H(+) = thiamine phosphate + CO2 + diphosphate [RHEA:47844]
  2-(2-carboxy-4-methylthiazol-5-yl)ethyl phosphate + 4-amino-2-methyl-5-(diphosphooxymethyl)pyrimidine + 2 H(+) = thiamine phosphate + CO2 + diphosphate [RHEA:47848]
  4-methyl-5-(2-phosphooxyethyl)-thiazole + 4-amino-2-methyl-5-(diphosphooxymethyl)pyrimidine + H(+) = thiamine phosphate + diphosphate [RHEA:22328]
  Cofactors: Mg(2+)
  Function: Condenses 4-methyl-5-(beta-hydroxyethyl)thiazole monophosphate (THZ-P) and 2-methyl-4-amino-5-hydroxymethyl pyrimidine pyrophosphate (HMP-PP) to form thiamine monophosphate (TMP).
  Evidence for the pathway: by sequence model
